Regulon: FruR regulon
Organism: Lactobacillus acidophilus NCFM
Source: RegPrecise 3
Regulator type: Transcription factor
Regulation mode: repressor
Size: 3 genes in 1 operons
Method: comparative genomics reconstruction; positions are relative to the first gene's start codon
Biological process: Fructose utilization
Effector: Fructose-6-phosphate
Regulator family: DeoR
Regulator locus tag: LBA1779
Regulog: FruR - Lactobacillaceae

Regulated operons:
Operon fruR-fruB-fruA
  Sites: TGAAGAAAAATGGTTGATTT at -62 (score 4.5); TGGTTGATTTTGATGGAGAA at -52 (score 4.5)
  fruR (LBA1779): Fructose utilization transcriptional regulator FruR, DeoR family
  fruB (LBA1778): 1-phosphofructokinase (EC 2.7.1.56)
  fruA (LBA1777): Fructose-specific PTS, EIIABC component (EC 2.7.1.69)
